# solute carrier family 27 (fatty acid transporter), member 5
KEGG ortholog K08748
Symbol: SLC27A5, FATP5
EC: 6.2.1.7

Reactions catalysed:
ATP + Cholic acid + CoA <=> AMP + Diphosphate + Choloyl-CoA (R02794)
ATP + 3alpha,7alpha-Dihydroxy-5beta-cholestanate + CoA <=> AMP + Diphosphate + 3alpha,7alpha-Dihydroxy-5beta-cholestanoyl-CoA (R04507)
ATP + 3alpha,7alpha,12alpha-Trihydroxy-5beta-cholestanoate + CoA <=> AMP + Diphosphate + 3alpha,7alpha,12alpha-Trihydroxy-5beta-cholestanoyl-CoA (R04580)
3alpha,7alpha,12alpha-Trihydroxy-5beta-cholestanoate + ATP + CoA <=> (25R)-3alpha,7alpha,12alpha-Trihydroxy-5beta-cholestan-26-oyl-CoA + AMP + Diphosphate (R08733)
3alpha,7alpha-Dihydroxy-5beta-cholestanate + ATP + CoA <=> (25R)-3alpha,7alpha-Dihydroxy-5beta-cholestanoyl-CoA + AMP + Diphosphate (R08738)
Chenodeoxycholoyl-CoA + AMP + Diphosphate <=> Chenodeoxycholate + CoA + ATP (R08743)

Pathways:
Primary bile acid biosynthesis (map00120)
Metabolic pathways (map01100)
PPAR signaling pathway (map03320)
Insulin resistance (map04931)
Bile secretion (map04976)

Modules:
Bile acid biosynthesis, cholesterol => cholate/chenodeoxycholate (M00104)
Conjugated bile acid biosynthesis, cholate => taurocholate/glycocholate (M00106)

Functional classification:
KEGG Orthology (KO) > Brite Hierarchies > Protein families: signaling and cellular processes > Transporters
Enzymes > 6. Ligases > 6.2  Forming carbon-sulfur bonds > 6.2.1  Acid-thiol ligases > 6.2.1.7  cholate---CoA ligase
Transporters > Solute carrier family (SLC) > SLC27: Fatty acid transporter

Genes in model organisms:
Homo sapiens (human): SLC27A5
Mus musculus (house mouse): Slc27a5
Rattus norvegicus (rat): Slc27a5

Cross-references:
GO: 0004467 0005324 0047747 0015245
TC: 4.C.1.1.8

References:
Gimeno RE. Fatty acid transport proteins. Curr Opin Lipidol 18:271-6 (2007) doi:10.1097/MOL.0b013e3281338558
Mihalik SJ et al. Participation of two members of the very long-chain acyl-CoA synthetase family in bile acid synthesis and recycling. J Biol Chem 277:24771-9 (2002) doi:10.1074/jbc.M203295200
